Smoke
Oryctolagus cuniculus, Comparative Toxicogenomics Database, MeSH D012906

Smoke results in increased expression of protein:
- MMP1 (PMID 21742783)
